Pathway: Calvin cycle
Organism: Staphylococcus aureus (strain MRSA252)

Class: Carbohydrate biosynthesis

Member: Transketolase, gene tkt (SAR1352), UniProt Q6GH64, EC 2.2.1.1
  D-sedoheptulose 7-phosphate + D-glyceraldehyde 3-phosphate = aldehydo-D-ribose 5-phosphate + D-xylulose 5-phosphate [RHEA:10508]
  Cofactors: Mg(2+), Ca(2+), Mn(2+), Co(2+), thiamine diphosphate
  Evidence for the pathway: curator inference
